Gene-gene interaction networks
Enrichment of genomic pathways based on differential DNA methylation associated with chronic postsurgical pain and anxiety in children – a prospective, pilot study. Vidya Chidambaran, et al. J Pain. ;20(7):771-785. PMC6616015, Figure 2:

Gene-gene interaction networks. Genes associated with the differentially methylated sites were uploaded to Ingenuity pathway analysis. Based on p-value cutoffs of 10−8, three networks were identified. Two of them were similar in function with several overlapping molecules. Hence, two of the different networks are presented here. The network in panel A is associated with Cell Signaling, Molecular Transport, Vitamin and Mineral Metabolism. It had a p-score of 33 and 14 focus molecules (including CACNA1A, CACNA1C, Calmodulin, ERK1/2, Histone h3, Histone h4, IkB-NfkB, NFkB (complex), miR-9–3p). The network in Panel B is associated with Neurological Disease, Organismal Injury and Abnormalities, Connective Tissue Development and Function; with a p-score of 12, and 6 focus molecules (including ESR1, KCNK6, PRIM2, TNF).

Possible Homo sapiens genes, matched automatically to the figure's text: TRIM27, CBX1, KCTD9, CARD14, SMN1, GALNT2, ANGPT4, RIMBP2, SCUBE2, CHST2, EPHX4, ZBED4, OGDHL, ARHGAP18, RADIL, ADGRG6, MALL, CDK2, REL, NRARP, PRIM2, KLHL40
